Compound: Alnusiin
KEGG compound C10211

## Properties
- Formula: C41H26O26
- Exact mass: 934.0712
- Mol weight: 934.63

## Classification
- Phytochemical compounds > Others > Tannins and galloyl derivatives > Ellagitannins

## Cross-references
- CAS: 78836-99-4
- PubChem: 12397
- ChEBI: 2606
- KNApSAcK: C00002908
- NIKKAJI: J240.226B
